SynGO synapse annotation of Cadm3
GO-CAM causal activity model. Organism: Mus musculus.
Rationale: The immunoglobulin adhesion protein SynCAM3/Necl-1/Cadm3 localizes at the contact sites of neurons and glia cells and the presynaptic SynCAM3/Necl-1/Cadm3 likely forms trans-homo dimers. 21/6/2017 Pim - AZ membrane appears to be devoid of gold particles.. Experimental description: Neurons were cultured from mice for Fig. 4 and tissue was obtained from mice for Fig. 3.

Annotated activities:
1. activity of Cadm3 [cell-based assay, confocal microscopy, electron microscopy, immunodetection assay: PMID 15741237]
   occurs in: presynaptic membrane (part of parallel fiber to Purkinje cell synapse) [PMID 15741237]

2. activity of Cadm3 [cell-based assay, confocal microscopy, electron microscopy, immunodetection assay: PMID 15741237]
   occurs in: presynaptic membrane (part of brain) [PMID 15741237]

Gene products: Cadm3